Drug: Amiodarone (USAN/INN)
KEGG drug D02910

[Properties]
Formula: C25H29I2NO3
Exact mass: 645.0237
Mol weight: 645.31

[Efficacy]
Antiarrhythmic, Potassium channel blocker

[Targets]
KCND3
KCNH2
KCNQ1
KCNJ3
KCNJ5
KCNJ8
KCNJ11
KCNJ12
ADRA1
ADRB1
SCN1A
SCN2A
SCN3A
SCN4A
SCN5A
SCN8A
SCN9A
SCN10A
SCN11A

[Pathways of the targets]
Calcium signaling pathway (hsa04020)
cGMP-PKG signaling pathway (hsa04022)
cAMP signaling pathway (hsa04024)
Neuroactive ligand-receptor interaction (hsa04080)
Adrenergic signaling in cardiomyocytes (hsa04261)
Vascular smooth muscle contraction (hsa04270)

[Metabolism]
Enzyme: CYP3A4

[Class]
Cardiovascular agent
DG01456  Adrenergic receptor agonist
DG01455  beta-Adrenergic receptor agonist
DG01451  beta1-Adrenergic receptor agonist
DG01653  Antiarrhythmics
DG01648  Class III antiarrhythmic agent
Metabolizing enzyme substrate
DG01633  CYP3A/CYP3A4 substrate
DG02913  CYP3A4 substrate

[Classification]
Anatomical Therapeutic Chemical (ATC) classification > C CARDIOVASCULAR SYSTEM > C01 CARDIAC THERAPY > C01B ANTIARRHYTHMICS, CLASS I AND III > C01BD Antiarrhythmics, class III > C01BD01 Amiodarone
Drug groups > Cardiovascular agent > DG01456  Adrenergic receptor agonist > DG01455  beta-Adrenergic receptor agonist > DG01451  beta1-Adrenergic receptor agonist > DG00204  Amiodarone
Drug groups > Cardiovascular agent > DG01653  Antiarrhythmics > DG01648  Class III antiarrhythmic agent > DG00204  Amiodarone
Drug groups > Metabolizing enzyme substrate > DG01633  CYP3A/CYP3A4 substrate > DG02913  CYP3A4 substrate > DG00204  Amiodarone
Target-based classification of drugs > G Protein-coupled receptors > Rhodopsin family > Adrenaline > ADRA1
Target-based classification of drugs > G Protein-coupled receptors > Rhodopsin family > Adrenaline > ADRB1
Target-based classification of drugs > Ion channels > Voltage-gated ion channels > Sodium channels > SCN1A
Target-based classification of drugs > Ion channels > Voltage-gated ion channels > Sodium channels > SCN2A
Target-based classification of drugs > Ion channels > Voltage-gated ion channels > Sodium channels > SCN3A
Target-based classification of drugs > Ion channels > Voltage-gated ion channels > Sodium channels > SCN4A
Target-based classification of drugs > Ion channels > Voltage-gated ion channels > Sodium channels > SCN5A
Target-based classification of drugs > Ion channels > Voltage-gated ion channels > Sodium channels > SCN8A
Target-based classification of drugs > Ion channels > Voltage-gated ion channels > Sodium channels > SCN9A
Target-based classification of drugs > Ion channels > Voltage-gated ion channels > Sodium channels > SCN10A
Target-based classification of drugs > Ion channels > Voltage-gated ion channels > Sodium channels > SCN11A
Target-based classification of drugs > Ion channels > Voltage-gated ion channels > Potassium channels > KCND3
Target-based classification of drugs > Ion channels > Voltage-gated ion channels > Potassium channels > KCNH2
Target-based classification of drugs > Ion channels > Voltage-gated ion channels > Potassium channels > KCNQ1
Target-based classification of drugs > Ion channels > Voltage-gated ion channels > Inward rectifier channels (Kir) > KCNJ3
Target-based classification of drugs > Ion channels > Voltage-gated ion channels > Inward rectifier channels (Kir) > KCNJ5
Target-based classification of drugs > Ion channels > Voltage-gated ion channels > Inward rectifier channels (Kir) > KCNJ8
Target-based classification of drugs > Ion channels > Voltage-gated ion channels > Inward rectifier channels (Kir) > KCNJ11
Target-based classification of drugs > Ion channels > Voltage-gated ion channels > Inward rectifier channels (Kir) > KCNJ12
Drug metabolizing enzymes and transporters [br08309.html] > Drug metabolizing enzymes

[Comment]
Same as: C06823
ATC code: C01BD01
Chemical structure group: DG00204
Product (DG00204): D00636<JP/US>

[Cross-references]
CAS: 1951-25-3
PubChem: 17397067
ChEBI: 2663
PDB-CCD: BBI[PDBj]
LigandBox: D02910
J-GLOBAL: J7.829H
